Decrease, Glycolysis
Key event 1476, AOP-Wiki

Level of organisation: Cellular
Upstream events: Decrease, Photosynthesis
Downstream events: Oxidative phosphorylation, decreased

Part of:
- Reduction in photophosphorylation leading to growth inhibition in aquatic plants (AOP 245, as key event)